Caption: Figure 5. Canonical pathway analysis of differentially expressed genes in MCF-7/MET-R cell populations chronically adapted to grow in the presence of metformin. Using the “canonical pathways” feature of the IPA global functional analysis, we were able to identify metformin response-related pathways that were significantly impacted in metformin-refractory MCF-7/MET-R cells when compared with metformin-naïve MCF-7 parental cells. Figure shows 2 selected canonical pathways with the lowest P value differentially activated (left panel) or deactivated (right panel) in MCF-7 cells upon acquisition of resistance to metformin.
Paper: Acquired resistance to metformin in breast cancer cells triggers transcriptome reprogramming toward a degradome-related metastatic stem-like profile. Cristina Oliveras-Ferraros, et al. Cell Cycle. 2014 Apr 1;13(7):1132-1144. PMC4013163
Pathway figure: Acquired resistance to metformin in breast cancer cells triggers transcriptome reprogramming toward a degradome-related metastatic stem-like profile
